Automatic matches of the figure's words to Homo sapiens gene names (unchecked): EDA, SHH, CTNNB1, LEF1, DKK1, DKK2, DKK4, SOX2, SOX18

Caption: Wnt/β-catenin signaling is responsible for the development of all subtypes of hair follicles, a process that can be completely blocked by Dkk1 or Dkk2. Primary hair follicle formation is solely dependent on the Wnt-Eda-Shh cascade. A Dkk4-dependent pathway (red lines) regulates secondary hair follicle induction and differentiation, which is further mediated by Shh. Eda plays a modulatory role, as yet undefined in detail, in this process. Sox2, Sox18, Noggin and Troy may also regulate secondary hair follicle development, independent of Dkk4 action.
Paper: Dkk4 and Eda Regulate Distinctive Developmental Mechanisms for Subtypes of Mouse Hair. Chang-Yi Cui, et al. PLoS One. 2010;5(4):e10009. PMC2850388, F7
Pathway figure: Dkk4 and Eda Regulate Distinctive Developmental Mechanisms for Subtypes of Mouse Hair
